EC 5.4.99.7: Lanosterol synthase (BRENDA) (part 1 of 6)
Reaction: (3S)-2,3-epoxy-2,3-dihydrosqualene = lanosterol
Class: Isomerases > Intramolecular transferases > Transferring other groups
Synonyms: 2,3 oxidosqualene:lanosterol cyclase, 2,3-Epoxysqualene lanosterol-cyclase, 2,3-epoxysqualene--lanosterol cyclase, 2,3-Epoxysqualene-lanosterol cyclase, 2,3-Oxidosqualene cyclase, 2,3-oxidosqualene cyclase-lanosterol synthase, 2,3-Oxidosqualene sterol cyclase, 2,3-Oxidosqualene-lanosterol cyclase, 2,3-oxidosqualene:lanosterol cyclase, Cyclase, 2,3-oxidosqualene-lanosterol, ERG7, Erg7p, hOSC, Lanosterol 2,3-oxidosqualene cyclase, lanosterol synthase, LAS, LAS1, OSC, OSLC, Oxidosqualene cyclase, oxidosqualene cyclase/lanosterol synthase, Oxidosqualene--lanosterol cyclase, Oxidosqualene-lanosterol cyclase, oxidosqualene:lanosterol cyclase, SceOSC, Squalene 2,3-epoxide:lanosterol cyclase, Squalene 2,3-oxide-lanosterol cyclase, Squalene epoxidase-cyclase, Squalene-2,3-oxide-lanosterol cyclase
BRENDA pathways: cholesterol biosynthesis
KEGG pathways: Biosynthesis of secondary metabolites; Steroid biosynthesis
MetaCyc pathways: lanosterol biosynthesis

Protein:
- Rattus norvegicus, Candida albicans, Saccharomyces cerevisiae, Homo sapiens, Mesocricetus auratus, Mus musculus, Methylococcus capsulatus, Sus scrofa, Bos taurus, Canis lupus familiaris, Pneumocystis carinii, Trypanosoma brucei, Trypanosoma cruzi, Saccharomyces cerevisiae SMY8, Lotus japonicus, Saccharomyces cerevisiae SCY876, Arabidopsis thaliana, Metazoa, Saccharomyces cerevisiae STY2, Saccharomyces cerevisiae TKW14, Saccharomyces cerevisiae SCY876 and BTY6-5-3, Aspergillus fumigatus [Willett 1967, Balliano 1993, Shi 1994, Tabacik 1973, Saat 1976, Chang 1979, Chen 1984, Taton 1986, Corey 1994, Balliano 1988, Rohmer 1980, Hoshino 1991, Corey 1991, Balliano 1992, Kelly 1990, Abad 1996, Cattel 1995, Viola 1995, Jolidon 1990, Kusano 1991, Wannamaker 1992, Barth 1996, Stach 1997, Ceruti 1998, Moore 1992]
- further papers [Abe 1995, Astruc 1977, Ceruti 2001, Wu 2004a, Ruf 2004, Viola 2000, Cattel 1998, Ceruti 2002, Brown 1999, Brown 2000, Dehmlow 2003, Hinshaw 2003, Venteclef 2005, Sakano 2005, Tanaka 2005, Wu 2004b, Oliaro-Bosso 2005, Oliaro-Bosso 2004, Lodeiro 2006, Huff 2005, Galli 2007, Wu 2006a, Wu 2006b, Wu 2006c, Sawai 2006]
- further papers [Teske 2008, Fouchet 2008, Wu 2008a, Dang 2009, Wu 2008b, Wu 2008c, Ohyama 2009, Seiki 2009, Taramino 2010a, Duniec-Dmuchowski 2009, Joffrion 2010, Wu 2010, Taramino 2010b, Kimura 2010, Wu 2011, Hoshino 2012, Tian 2012, Chang 2013, Liu 2012, Kang 2017]
- Cynomolgus; Macaca fascicularis [Venteclef 2005]
- Göttingen minipig; Sus scrofa [Huff 2005]
- coexistence of cycloartenol synthase and lanosterol synthase; Arabidopsis thaliana [Kolesnikova 2006]
- gene ERG7; Saccharomyces cerevisiae [Chang 2012]
- hog; Sus scrofa [Dean 1967, Yamamoto 1969, Duriatti 1988]
- recombinant enzyme; Homo sapiens [Tanaka 2006]
- A0A1B0YWV6 (cv. Desiree); Solanum tuberosum [Kumar 2017]
- A0A1L5JY50 (Ganoderma lucidum strain CGMCC 5.616 is conspecific with Ganoderma lingzhi according to the molecular phylogenetic approach); Ganoderma lucidum, Ganoderma lucidum CGMCC 5.616 [Zhang 2017]
- LAS1 (Q1G1A4); Arabidopsis thaliana [Suzuki 2006, Kumar 2017]
- LS (D7NJ68); Ganoderma lucidum, Ganoderma lucidum HG [Shang 2010]
- LSS (P48449); Homo sapiens [Thoma 2004]
- Lss (P48450) (Shumiya cataract rat); Rattus norvegicus [Mori 2006]
- MCA2873 (Q603D4); Methylococcus capsulatus [Nakano 2007, Lamb 2007]
- Q964Q1; Trypanosoma cruzi [Joubert 2001]

Reaction and mechanism:
- (3S)-2,3-epoxy-2,3-dihydrosqualene = lanosterol (W232 plays a catalytic role influencing the rearrangement process and determination of deprotonation position but does not interact in the cyclization process); Saccharomyces cerevisiae [Wu 2006b]
- (3S)-2,3-epoxy-2,3-dihydrosqualene = lanosterol (catalytic mechanism involving His232 via intermediates parkeol and protosta-12,24-dien-3-beta-ol, quantum mechanics/molecular mechanics, overview); Homo sapiens [Tian 2012]
- (3S)-2,3-epoxy-2,3-dihydrosqualene = lanosterol (mechanism includes formation of a chair-boat 6-6-5 tricyclic Markovnikov cation and protosteryl cation); Saccharomyces cerevisiae [Wu 2006a]

Natural substrates and products:
- central role in sterol biosynthesis; Saccharomyces cerevisiae, Candida albicans [Balliano 1992, Kelly 1990]
- (3S)-2,3-epoxy-2,3-dihydrosqualene -> lanosterol; Saccharomyces cerevisiae, Sus scrofa, Homo sapiens [Chang 2012, Hoshino 2012, Tian 2012, Chang 2013, Liu 2012]
- (3S)-2,3-epoxy-2,3-dihydrosqualene <=> lanosterol; Ganoderma lucidum, Ganoderma lucidum CGMCC 5.616, Arabidopsis thaliana, Solanum tuberosum [Zhang 2017, Kumar 2017]
- (3S)-2,3-oxidosqualene -> lanosterol; Homo sapiens, Saccharomyces cerevisiae, Saccharomyces cerevisiae SMY8 [Sakano 2005, Wu 2004b, Oliaro-Bosso 2005]
- (S)-2,3-epoxysqualene -> lanosterol; Rattus norvegicus [Mori 2006]
- (S)-2,3-epoxysqualene -> lanosterol (formation of lanosterol the first sterol precursor of cholesterol in mammals); Homo sapiens [Ruf 2004]
- (S)-2,3-oxidosqualene -> lanosterol; Saccharomyces cerevisiae [Lodeiro 2006]
- (S)-squalene-2,3-epoxide -> Lanosterol; Metazoa, Homo sapiens, Saccharomyces cerevisiae, Saccharomyces cerevisiae SCY876 and BTY6-5-3 [Seiki 2009, Taramino 2010b]
- 2,3-monoepoxysqualene -> lanosterol; Homo sapiens, Rattus norvegicus, Macaca fascicularis, Sus scrofa [Venteclef 2005, Huff 2005]
- 2,3-oxidosqualene -> lanosterol; Saccharomyces cerevisiae, Trypanosoma cruzi, Pneumocystis carinii, Homo sapiens [Oliaro-Bosso 2004, Thoma 2004]

Substrates and products:
- mutant enzyme display altered product profiles compared to the wild-type enzyme producing also e.g. achilleol A, camelliol C, 13alphaH-isomalabarica-14(26),17E,21-trien-3beta-ol, protosta-12(13),24-dien-3beta-ol, protosta-13(17),24-dien-3beta-ol, or parkeol, overview; Saccharomyces cerevisiae [Chang 2013]
- trypanosome and animal lanosterol synthases use different catalytic motifs; Trypanosoma cruzi [Joubert 2001]
- (3R)-Squalene epoxide -> Epilanosterol; Methylococcus capsulatus [Rohmer 1980]
- (3S)-2,3-epoxy-2,3-dihydrosqualene -> achilleol A (reaction of mutant H234W/Y510W); Saccharomyces cerevisiae [Chang 2013]
- (3S)-2,3-epoxy-2,3-dihydrosqualene -> achilleol A (reaction of mutant Q450H); Saccharomyces cerevisiae [Liu 2012]
- (3S)-2,3-epoxy-2,3-dihydrosqualene -> lanosterol (reaction of wild-type enzyme); Saccharomyces cerevisiae [Chang 2013, Liu 2012]
- (3S)-2,3-epoxy-2,3-dihydrosqualene -> lanosterol (reaction of wild-type enzyme, via intermediates parkeol and protosta-12,24-dien-3-beta-ol); Homo sapiens [Tian 2012]
- (3S)-2,3-epoxy-2,3-dihydrosqualene -> lanosterol (the enzyme performs the polycyclization reaction by folding the substrate in a chair-boat-chair-chair conformation); Sus scrofa [Hoshino 2012]
- (3S)-2,3-epoxy-2,3-dihydrosqualene -> lanosterol + (13alphaH)-isomalabarica-14(26),17E,21-trien-3beta-ol (reaction of mutant V454I); Saccharomyces cerevisiae [Liu 2012]
- (3S)-2,3-epoxy-2,3-dihydrosqualene -> lanosterol + (13alphaH)-isomalabarica-14(26),17E,21-trien-3beta-ol + protosta-16,24-dien-3beta-ol (reaction of mutant Q450H/V454I); Saccharomyces cerevisiae [Liu 2012]
- (3S)-2,3-epoxy-2,3-dihydrosqualene -> lanosterol + achilleol A (reaction of C457G/T509G; product: achilleol A is the main product); Saccharomyces cerevisiae [Chang 2013]
- (3S)-2,3-epoxy-2,3-dihydrosqualene -> lanosterol + achilleol A + 13alphaH-isomalabarica-14(26),17E,21-trien-3beta-ol (reaction of mutant H234W/Y510V; product: lanosterol is the main product); Saccharomyces cerevisiae [Chang 2013]
- (3S)-2,3-epoxy-2,3-dihydrosqualene -> lanosterol + parkeol + 9beta-lanosta-7,24-dien-3beta-ol (reaction of mutants T384Y, T384Y/Q450H, and T384Y/V454I); Saccharomyces cerevisiae [Liu 2012]
- (3S)-2,3-epoxy-2,3-dihydrosqualene -> parkeol (reaction of mutant H232S); Homo sapiens [Tian 2012]
- (3S)-2,3-epoxy-2,3-dihydrosqualene -> parkeol (reaction of mutant T384Y/Q450H/V454I); Saccharomyces cerevisiae [Liu 2012]
- (3S)-2,3-epoxy-2,3-dihydrosqualene -> protosta-12,24-dien-3-beta-ol (reaction of mutant H232T); Homo sapiens [Tian 2012]
- (3S)-2,3-oxidosqualene -> ? (two essential histidine residues per active site are necessary for complete activity); Bos taurus [Wu 2004a]
- (3S)-2,3-oxidosqualene -> lanosterol; Arabidopsis thaliana, Saccharomyces cerevisiae, Saccharomyces cerevisiae STY2, Saccharomyces cerevisiae TKW14 [Kolesnikova 2006, Taramino 2010a, Wu 2010]
- (3S)-2,3-oxidosqualene -> lanosterol (reaction is completely regio- and stereospecific); Methylococcus capsulatus [Nakano 2007]
- (3S)-Squalene epoxide -> ?; Methylococcus capsulatus, Rattus norvegicus [Rohmer 1980, Kusano 1991]
- (3S)-squalene-2,3-epoxide -> lanosterol; Aspergillus fumigatus [Kimura 2010]
- (S)-2,3-epoxysqualene -> lanosterol; Homo sapiens, Saccharomyces cerevisiae [Ruf 2004, Wu 2006a]
- (S)-2,3-epoxysqualene -> lanosterol (product: lanosterol is the only product in wild-type); Saccharomyces cerevisiae [Wu 2006b, Wu 2006c]
- (S)-2,3-epoxysqualene -> lanosterol (product: no other product observed); Methylococcus capsulatus [Lamb 2007]
- (S)-2,3-epoxysqualene -> lanosterol (product: synthesis of about 0.1% parkeol as byproduct); Lotus japonicus [Sawai 2006]
- (S)-2,3-oxidosqualene -> lanosterol; Saccharomyces cerevisiae, Saccharomyces cerevisiae SCY876, Homo sapiens, Mus musculus, Rattus norvegicus, Arabidopsis thaliana [Teske 2008, Fouchet 2008, Wu 2008a, Dang 2009, Wu 2008b, Wu 2008c, Ohyama 2009]
- (S)-squalene-2,3-epoxide -> Lanosterol; Rattus norvegicus, Sus scrofa, Saccharomyces cerevisiae, Candida albicans, Homo sapiens, Mesocricetus auratus, Mus musculus, Methylococcus capsulatus, Pneumocystis carinii, Ganoderma lucidum, Ganoderma lucidum HG [Willett 1967, Dean 1967, Yamamoto 1969, Balliano 1993, Shi 1994, Tabacik 1973, Saat 1976, Chang 1979, Chen 1984, Taton 1986, Corey 1994, Duriatti 1988, Balliano 1988, Rohmer 1980, Hoshino 1991, Corey 1991, Balliano 1992, Kelly 1990, Abad 1996, Cattel 1995, Viola 1995, Jolidon 1990, Kusano 1991, Wannamaker 1992, Barth 1996]
- (S)-squalene-2,3-epoxide -> Lanosterol; further papers [Stach 1997, Ceruti 1998, Moore 1992, Abe 1995, Astruc 1977, Duniec-Dmuchowski 2009, Joffrion 2010, Shang 2010, Wu 2011]
- 2,3-oxidosqualene -> lanosterol; Rattus norvegicus [Mori 2006]
- 2,3:22,23-diepoxysqualene -> 24(S),25-epoxylanosterol; Homo sapiens, Rattus norvegicus, Macaca fascicularis, Saccharomyces cerevisiae, Mus musculus [Venteclef 2005, Fouchet 2008, Wu 2008a, Dang 2009]
- 2,3:22,23-diepoxysqualene -> 24(S),25-epoxylanosterol (this reaction is enhanced when OSC is inhibited); Homo sapiens, Sus scrofa [Huff 2005]
- 27-norsqualene -> 30-norlanosterol + 26-normalabaricatriene; Sus scrofa [Hoshino 2012]
- 29-norsqualene -> (2S,4aS,6aR,7R,10aR,12aR)-1,1,4a,6a,10a-pentamethyl-7-(4-methylpent-3-en-1-yl)-1,2,3,4,4a,5,6,6a,7,8,9,10,10a,11,12,12a-hexadecahydrochrysen-2-ol + (2S,4aS,6aS,7R,10aS,12aR)-1,1,4a,6a,10a-pentamethyl-7-(4-methylpent-3-en-1-yl)-1,2,3,4,4a,5,6,6a,7,8,9,10,10a,11,12,12a-hexadecahydrochrysen-2-ol; Sus scrofa [Hoshino 2012]
- 3-[(3E,7E,15E)-16-ethyl-3,7,12,20-tetramethylhenicosa-3,7,11,15,19-pentaen-1-yl]-2,2-dimethyloxirane -> ? (ethylation at C10 or C15); Sus scrofa [Hoshino 2012]
- dioxidosqualene -> 24(S),25-epoxylanosterol; Saccharomyces cerevisiae, Saccharomyces cerevisiae STY2 [Taramino 2010a]
- oxidosqualene -> lanosterol; Homo sapiens [Tanaka 2005]
- squalene -> ?; Saccharomyces cerevisiae, Saccharomyces cerevisiae SMY8 [Oliaro-Bosso 2005]

References:
[Willett 1967] Willett, J.D.; Sharpless, K.B.; Lord, K.E.; van Tamelen, E.E.; Clayton, R.B. Squalene-2,3-oxide, an intermediate in the enzymatic conversion of squalene to lanosterol and cholesterol (1967), J. Biol. Chem., 242, 4182-4191.
[Dean 1967] Dean, P.D.G.; Ortiz de Montellano, P.R.; Bloch, K.; Corey, E.J. A soluble 2,3-oxidosqualene sterol cyclase (1967), J. Biol. Chem., 242, 3014-3015.
[Yamamoto 1969] Yamamoto, S.; Lin, K.; Bloch, K. Some properties of the microsomal 2,3-oxidosqualene sterol cyclase (1969), Proc. Natl. Acad. Sci. USA, 63, 110-117.
[Balliano 1993] Balliano, G.; Milla, P.; Ceruti, M.; Viola, F.; Carrano, L.; Cattel, L. Differential inhibition of fungal oxidosqualene cyclase by 6E and 6Z isomers of 2,3-epoxy-10-aza-10,11-dihydrosqualene (1993), FEBS Lett., 320, 203-206.
[Shi 1994] Shi, Z.; Buntel, C.J.; Griffin, J.H. Isolation and characterization of the gene encoding 2,3-oxidosqualene-lanosterol cyclase from Saccharomyces cerevisiae (1994), Proc. Natl. Acad. Sci. USA, 91, 7370-7374.
[Tabacik 1973] Tabacik, C.; Descomps, B.; Crastles de Paulet, A. The squalene epoxide-cyclase activity of human term placenta (1973), FEBS Lett., 34, 238-242.
[Saat 1976] Saat, Y.A.; Bloch, K.E. Effect of a supernatant protein on microsomal squalene epoxidase and 2,3-oxidosqualene-lanosterol cyclase (1976), J. Biol. Chem., 251, 5155-5160.
[Chang 1979] Chang, T.Y.; Schiavoni, E.S.; McCrae, K.R.; Nelson, J.A.; Spencer, T.A. Inhibition of cholesterol biosynthesis in Chinese hamster ovary cells by 4,4,10beta-trimethyl-trans-decal-3beta-ol (1979), J. Biol. Chem., 254, 11258-11263.
[Chen 1984] Chen, H.W.; Leonard, D.A. Chloroquine inhibits cyclization of squalene oxide to lanosterol in mammalian cells (1984), J. Biol. Chem., 259, 8156-8162.
[Taton 1986] Taton, M.; Benveniste, P.; Rahier, A. N-[(1,5,9)-Trimethyl-decyl]-4alpha,10-dimethyl-8-aza-trans-decal-3beta-ol a novel potent inhibitor of 2,3-oxidosqualene cycloartenol and lanosterol cyclases (1986), Biochem. Biophys. Res. Commun., 138, 764-770.
[Corey 1994] Corey, E.J.; Matsuda, S.P.T.; Bartel, B. Molecular cloning, characterization, and overexpression of ERG7, the Saccharomyces cerevisiae gene encoding lanosterol synthase (1994), Proc. Natl. Acad. Sci. USA, 91, 2211-2215.
[Duriatti 1988] Duriatti, A.; Schuber, F. Partial purification of 2,3-oxidosqualene-lanosterol cyclase from hog-liver. Evidence for functional thiol residue (1988), Biochem. Biophys. Res. Commun., 151, 1378-1385.
[Balliano 1988] Balliano, G.; Viola, F.; Ceruti, M.; Cattel, L. Inhibition of sterol biosynthesis in Saccharomyces cerevisiae by N,N-diethylazasqualene and derivatives (1988), Biochim. Biophys. Acta, 959, 9-19.
[Rohmer 1980] Rohmer, M.; Bouvier, P.; Ourisson, G. Non-specific lanosterol and hopanoid biosynthesis by a cell-free system from the bacterium Methylococcus capsulatus (1980), Eur. J. Biochem., 112, 557-560.
[Hoshino 1991] Hoshino, T.; Williams, H.J.; Chung, Y.; Ian Scott, A. Partial purification and characterization of oxidosqualene-lanosterol cyclase from baker's yeast (1991), Tetrahedron, 47, 5925-5932.
[Corey 1991] Corey, E.J.; Matsuda, S.P.T. Purification of the 2,3-oxidosqualene-lanosterol cyclase from Saccharomyces cerevisiae (1991), J. Am. Chem. Soc., 113, 8172-8174.
[Balliano 1992] Balliano, G.; Viola, F.; Ceruti, M.; Cattel, L. Characterization and partial purification of squalene-2,3-oxide cyclase from Saccharomyces cerevisiae (1992), Arch. Biochem. Biophys., 293, 122-129.
[Kelly 1990] Kelly, R.; Miller, S.M.; Lai, M.H.; Kirsch, D.R. Cloning and characterization of the 2,3-oxidosqualene cyclase-coding gene of Candida albicans (1990), Gene, 87, 177-183.
[Abad 1996] Abad, J.L.; Guardiola, M.; Casas, J.; Sanchez-Baeza, F.; Messeguer, A. 2,3,18,19-Dioxidosqualene stereoisomers: characterization and activity as inhibitors of purified pig liver 2,3-oxidosqualene-lanosterol cyclase (1996), J. Org. Chem., 61, 7603-7607.
[Cattel 1995] Cattel, L.; Ceruti, M.; Balliano, G.; Viola, F.; Grosa, G.; Rocco, F.; Brusa, P. 2,3-Oxidosqualene cyclase: from azasqualenes to new site-directed inhibitors (1995), Lipids, 30, 235-246.
[Viola 1995] Viola, F.; Brusa, P.; Balliano, G.; Ceruti, M.; Boutaud, O.; Schuber, F.; Cattel, L. Inhibition of 2,3-oxidosqualene cyclase and sterol biosynthesis by 10- and 19-azasqualene derivatives (1995), Biochem. Pharmacol., 50, 787-796.
[Jolidon 1990] Jolidon, S.; Polak, A.M.; Guerry, P.; Hartman, P.G. Inhibitors of 2,3-oxidosqualene lanosterol-cyclase as potential antifungal agents (1990), Biochem. Soc. Trans., 18, 47-48.
[Kusano 1991] Kusano, M.; Abe, I.; Sankawa, U.; Ebizuka, Y. Purification and some properties of squalene 2,3-epoxide: lanosterol cyclase from rat liver (1991), Chem. Pharm. Bull., 39, 239-241.
[Wannamaker 1992] Wannamaker, M.W.; Waid, P.P.; van Sickle, W.A.; McCarthy, J.R.; Wilson, P.K.; Schatzman, G.L.; Moore, W.R. N-(1-Oxododecyl)-4alpha,10-dimethyl-8-aza-trans-decal-3beta-ol: a potent competitive inhibitor of 2,3-oxidosqualene cyclase (1992), J. Med. Chem., 35, 3581-3583.
[Barth 1996] Barth, M.M.; Binet, J.L.; Thomas, D.M.; de Fornel, D.C.; Samreth, S.; Schuber, F.J.; Renaut, P.P. Structural and stereoelectronic requirements for the inhibition of mammalian oxidosqualene cyclase by substituted isoquinoline derivatives (1996), J. Med. Chem., 39, 2302-2312.
[Stach 1997] Stach, D.; Zheng, Y.F.; Perez, A.L.; Oehlschlager, A.C.; Abe, I.; Prestwich, G.D.; Hartman, P.G. Synthesis and inhibition studies of sulfur-substituted squalene oxide analogues as mechanism-based inhibitors of 2,3-oxidosqualene-lanosterol cyclase (1997), J. Med. Chem., 40, 201-209.
[Ceruti 1998] Ceruti, M.; Rocco, F.; Viola, F.; Balliano, G.; Milla, P.; Arpicco, S.; Cattel, L. 9-Methylidine-2,3-oxidosqualene derivatives as stereospecific mechanism-based inhibitors of liver and yeast oxidosqualene cyclase (1998), J. Med. Chem., 41, 540-554.
[Moore 1992] Moore, W.R.; Schatzman, G.L. Purification of 2,3-oxidosqualene cyclase from rat liver (1992), J. Biol. Chem., 267, 22003-22006.
[Abe 1995] Abe, I.; Prestwich, G.D. Molecular cloning, characterization, and functional expression of rat oxidosqualene cyclase cDNA (1995), Proc. Natl. Acad. Sci. USA, 92, 9274-9278.
[Astruc 1977] Astruc, M.; Tabacik, C.; Descomps, B.; Crastes de Paulet, A. Squalene epoxidase and oxidosqualene lanosterol-cyclase activities in cholesterogenic and non-cholesterogenic tissues (1977), Biochim. Biophys. Acta, 487, 204-211.
[Ceruti 2001] Ceruti, M.; Balliano, G.; Rocco, F.; Milla, P.; Arpicco, S.; Cattel, L.; Viola, F. Vinyl sulfide derivatives of truncated oxidosqualene as selective inhibitors of oxidosqualene and squalene-hopene cyclases (2001), Lipids, 36, 629-636.
[Wu 2004a] Wu, T.K.; Huang, C.Y.; Ko, C.Y.; Chang, C.H.; Chen, Y.J.; Liao, H.K. Purification, tandem mass characterization, and inhibition studies of oxidosqualene-lanosterol cyclase enzyme from bovine liver (2004), Arch. Biochem. Biophys., 421, 42-53.
[Ruf 2004] Ruf, A.; Muller, F.; D'Arcy, B.; Stihle, M.; Kusznir, E.; Handschin, C.; Morand, O.H.; Thoma, R. The monotopic membrane protein human oxidosqualene cyclase is active as monomer (2004), Biochem. Biophys. Res. Commun., 315, 247-254.
[Viola 2000] Viola, F.; Balliano, G.; Milla, P.; Cattel, L.; Rocco, F.; Ceruti, M. Stereospecific syntheses of trans-vinyldioxidosqualene and 3-hydroxysulfide derivatives, as potent and time-dependent 2,3-oxidosqualene cyclase inhibitors (2000), Bioorg. Med. Chem., 8, 223-232.
[Cattel 1998] Cattel, L.; Ceruti, M. Inhibitors of 2,3-oxidosqualene cyclase as tools for studying the mechanism and function of the enzyme (1998), Crit. Rev. Biochem. Mol. Biol., 33, 353-373.
[Ceruti 2002] Ceruti, M.; Viola, F.; Balliano, G.; Milla, P.; Roma, G.; Grossi, G.; Rocco, F. Synthesis of (E)- and (Z)-29-methylidyne-2,3-oxidosqualene derivatives as inhibitors of liver and yeast oxidosqualene cyclase (2002), J. Chem. Soc. Perkin Trans., 1, 1477-1486.
[Brown 1999] Brown, G.R.; Hollinshead, D.M.; Stokes, E.S.; Clarke, D.S.; Eakin, M.A.; Foubister, A.J.; Glossop, S.C.; Griffiths, D.; Johnson, M.C.; McTaggart, F.; Mirrlees, D.J.; Smith, G.J.; Wood, R. Quinuclidine inhibitors of 2,3-oxidosqualene cyclase-lanosterol synthase: optimization from lipid profiles (1999), J. Med. Chem., 42, 1306-1311.
[Brown 2000] Brown, G.R.; Hollinshead, D.M.; Stokes, E.S.; Waterson, D.; Clarke, D.S.; Foubister, A.J.; Glossop, S.C.; McTaggart, F.; Mirrlees, D.J.; Smith, G.J.; Wood, R. A novel series of 4-piperidinopyridine and 4-piperidinopyrimidine inhibitors of 2,3-oxidosqualene cyclase-lanosterol synthase (2000), J. Med. Chem., 43, 4964-4972.
[Dehmlow 2003] Dehmlow, H.; Aebi, J.D.; Jolidon, S.; Ji, Y.H.; von der Mark, E.M.; Himber, J.; Morand, O.H. Synthesis and structure-activity studies of novel orally active non-terpenoic 2,3-oxidosqualene cyclase inhibitors (2003), J. Med. Chem., 46, 3354-3370.
[Hinshaw 2003] Hinshaw, J.C.; Suh, D.Y.; Garnier, P.; Buckner, F.S.; Eastman, R.T.; Matsuda, S.P.; Joubert, B.M.; Coppens, I.; Joiner, K.A.; Merali, S.; Nash, T.E.; Prestwich, G.D. Oxidosqualene cyclase inhibitors as antimicrobial agents (2003), J. Med. Chem., 46, 4240-4243.
[Joubert 2001] Joubert, B.M.; Buckner, F.S.; Matsuda, S.P.T. Trypanosome and animal lanosterol synthases use different catalytic motifs (2001), Org. Lett., 3, 1957-1960.
[Venteclef 2005] Venteclef, N.; Guillard, R.; Issandou, M. The imidazoline-like drug S23515 affects lipid metabolism in hepatocyte by inhibiting the oxidosqualene: lanosterol cyclase activity (2005), Biochem. Pharmacol., 69, 1041-1048.
[Sakano 2005] Sakano, Y.; Mutsuga, M.; Tanaka, R.; Suganuma, H.; Inakuma, T.; Toyoda, M.; Goda, Y.; Shibuya, M.; Ebizuka, Y. Inhibition of human lanosterol synthase by the constituents of Colocasia esculenta (taro) (2005), Biol. Pharm. Bull., 28, 299-304.
[Tanaka 2005] Tanaka, R.; Sakano, Y.; Nagatsu, A.; Shibuya, M.; Ebizuka, Y.; Goda, Y. Synthesis of digalactosyl diacylglycerols and their structure-inhibitory activity on human lanosterol synthase (2005), Bioorg. Med. Chem. Lett., 15, 159-162.
[Wu 2004b] Wu, T.K.; Chang, C.H. Enzymatic formation of multiple triterpenes by mutation of tyrosine 510 of the oxidosqualene-lanosterol cyclase from Saccharomyces cerevisiae (2004), ChemBioChem, 5, 1712-1715.
[Oliaro-Bosso 2005] Oliaro-Bosso, S.; Schulz-Gasch, T.; Balliano, G.; Viola, F. Access of the substrate to the active site of yeast oxidosqualene cyclase: an inhibition and site-directed mutagenesis approach (2005), ChemBioChem, 6, 2221-2228.
[Mori 2006] Mori, M.; Li, G.; Abe, I.; Nakayama, J.; Guo, Z.; Sawashita, J.; Ugawa, T.; Nishizono, S.; Serikawa, T.; Higuchi, K.; Shumiya, S. Lanosterol synthase mutations cause cholesterol deficiency-associated cataracts in the Shumiya cataract rat (2006), J. Clin. Invest., 116, 395-404.
[Oliaro-Bosso 2004] Oliaro-Bosso, S.; Viola, F.; Matsuda, S.; Cravotto, G.; Tagliapietra, S.; Balliano, G. Umbelliferone aminoalkyl derivatives as inhibitors of oxidosqualene cyclases from Saccharomyces cerevisiae, Trypanosoma cruzi, and Pneumocystis carinii (2004), Lipids, 39, 1007-1012.
[Thoma 2004] Thoma, R.; Schulz-Gasch, T.; D'Arcy, B.; Benz, J.; Aebi, J.; Dehmlow, H.; Hennig, M.; Stihle, M.; Ruf, A. Insight into steroid scaffold formation from the structure of human oxidosqualene cyclase (2004), Nature, 432, 118-122.
[Lodeiro 2006] Lodeiro, S.; Wilson, W.K.; Shan, H.; Matsuda, S.P. A putative precursor of isomalabaricane triterpenoids from lanosterol synthase mutants (2006), Org. Lett., 8, 439-442.
[Huff 2005] Huff, M.W.; Telford, D.E. Lord of the rings--the mechanism for oxidosqualene:lanosterol cyclase becomes crystal clear (2005), Trends Pharmacol. Sci., 26, 335-340.
[Kolesnikova 2006] Kolesnikova, M.D.; Xiong, Q.; Lodeiro, S.; Hua, L.; Matsuda, S.P. Lanosterol biosynthesis in plants (2006), Arch. Biochem. Biophys., 447, 87-95.
[Galli 2007] Galli, U.; Oliaro-Bosso, S.; Taramino, S.; Venegoni, S.; Pastore, E.; Tron, G.C.; Balliano, G.; Viola, F.; Sorba, G. Design, synthesis, and biological evaluation of new (2E,6E)-10-(dimethylamino)-3,7-dimethyl-2,6-decadien-1-ol ethers as inhibitors of human and Trypanosoma cruzi oxidosqualene cyclase (2007), Bioorg. Med. Chem. Lett., 17, 220-224.
[Nakano 2007] Nakano, C.; Motegi, A.; Sato, T.; Onodera, M.; Hoshino, T. Sterol biosynthesis by a prokaryote: first in vitro identification of the genes encoding squalene epoxidase and lanosterol synthase from Methylococcus capsulatus (2007), Biosci. Biotechnol. Biochem., 71, 2543-2550.
[Wu 2006a] Wu, T.K.; Liu, Y.T.; Chang, C.H.; Yu, M.T.; Wang, H.J. Site-saturated mutagenesis of histidine 234 of Saccharomyces cerevisiae oxidosqualene-lanosterol cyclase demonstrates dual functions in cyclization and rearrangement reactions (2006), J. Am. Chem. Soc., 128, 6414-6419.
[Tanaka 2006] Tanaka, R.; Sakano, Y.; Shimizu, K.; Shibuya, M.; Ebizuka, Y.; Goda, Y. Constituents of Laurus nobilis L. inhibit recombinant human lanosterol synthase (2006), J. Nat. Med., 60, 78-81.
[Lamb 2007] Lamb, D.C.; Jackson, C.J.; Warrilow, A.G.; Manning, N.J.; Kelly, D.E.; Kelly, S.L. Lanosterol biosynthesis in the prokaryote Methylococcus capsulatus: insight into the evolution of sterol biosynthesis (2007), Mol. Biol. Evol., 24, 1714-1721.
[Wu 2006b] Wu, T.K.; Yu, M.T.; Liu, Y.T.; Chang, C.H.; Wang, H.J.; Diau, E.W. Tryptophan 232 within oxidosqualene-lanosterol cyclase from Saccharomyces cerevisiae influences rearrangement and deprotonation but not cyclization reactions (2006), Org. Lett., 8, 1319-1322.
[Wu 2006c] Wu, T.K.; Liu, Y.T.; Chiu, F.H.; Chang, C.H. Phenylalanine 445 within oxidosqualene-lanosterol cyclase from Saccharomyces cerevisiae influences C-Ring cyclization and deprotonation reactions (2006), Org. Lett., 8, 4691-4694.
[Suzuki 2006] Suzuki, M.; Xiang, T.; Ohyama, K.; Seki, H.; Saito, K.; Muranaka, T.; Hayashi, H.; Katsube, Y.; Kushiro, T.; Shibuya, M.; Ebizuka, Y. Lanosterol synthase in dicotyledonous plants (2006), Plant Cell Physiol., 47, 565-571.
[Sawai 2006] Sawai, S.; Akashi, T.; Sakurai, N.; Suzuki, H.; Shibata, D.; Ayabe, S.; Aoki, T. Plant lanosterol synthase: divergence of the sterol and triterpene biosynthetic pathways in eukaryotes (2006), Plant Cell Physiol., 47, 673-677.
[Teske 2008] Teske, B.; Taramino, S.; Bhuiyan, M.S.; Kumaraswami, N.S.; Randall, S.K.; Barbuch, R.; Eckstein, J.; Balliano, G.; Bard, M. Genetic analyses involving interactions between the ergosterol biosynthetic enzymes, lanosterol synthase (Erg7p) and 3-ketoreductase (Erg27p), in the yeast Saccharomyces cerevisiae (2008), Biochim. Biophys. Acta, 1781, 359-366.
[Fouchet 2008] Fouchet, M.H.; Donche, F.; Martin, C.; Bouillot, A.; Junot, C.; Boullay, A.B.; Potvain, F.; Magny, S.D.; Coste, H.; Walker, M.; Issandou, M.; Dodic, N. Design and evaluation of a novel series of 2,3-oxidosqualene cyclase inhibitors with low systemic exposure, relationship between pharmacokinetic properties and ocular toxicity (2008), Bioorg. Med. Chem., 16, 6218-6232.
[Wu 2008a] Wu, T.K.; Chang, C.H.; Liu, Y.T.; Wang, T.T. Saccharomyces cerevisiae oxidosqualene-lanosterol cyclase: a chemistry-biology interdisciplinary study of the proteins structure-function-reaction mechanism relationships (2008), Chem. Rec., 8, 302-325.
[Dang 2009] Dang, H.; Liu, Y.; Pang, W.; Wang, N.; Shyy, J.Y.; Zhu, Y. Suppression of 2,3-oxidosqualene cyclase by high-fat diet contributes to liver X receptor-alpha -mediated improvement of hepatic lipid profile (2009), J. Biol. Chem., 284, 6218-6226.
[Wu 2008b] Wu, T.K.; Wen, H.Y.; Chang, C.H.; Liu, Y.T. Protein plasticity: a single amino acid substitution in the Saccharomyces cerevisiae oxidosqualene-lanosterol cyclase generates protosta-13(17),24-dien-3beta-ol, a rearrangement product (2008), Org. Lett., 10, 2529-2532.
[Wu 2008c] Wu, T.K.; Wang, T.T.; Chang, C.H.; Liu, Y.T.; Shie, W.S. Importance of Saccharomyces cerevisiae oxidosqualene-lanosterol cyclase tyrosine 707 residue for chair-boat bicyclic ring formation and deprotonation reactions (2008), Org. Lett., 10, 4959-4962.
[Ohyama 2009] Ohyama, K.; Suzuki, M.; Kikuchi, J.; Saito, K.; Muranaka, T. Dual biosynthetic pathways to phytosterol via cycloartenol and lanosterol in Arabidopsis (2009), Proc. Natl. Acad. Sci. USA, 106, 725-730.
[Seiki 2009] Seiki, S.; Frishman, W.H. Pharmacologic inhibition of squalene synthase and other downstream enzymes of the cholesterol synthesis pathway: a new therapeutic approach to treatment of hypercholesterolemia (2009), Cardiol. Rev., 17, 70-76.
[Taramino 2010a] Taramino, S.; Valachovic, M.; Oliaro-Bosso, S.; Viola, F.; Teske, B.; Bard, M.; Balliano, G. Interactions of oxidosqualene cyclase (Erg7p) with 3-keto reductase (Erg27p) and other enzymes of sterol biosynthesis in yeast (2010), Biochim. Biophys. Acta, 1801, 156-162.
[Duniec-Dmuchowski 2009] Duniec-Dmuchowski, Z.; Fang, H.L.; Strom, S.C.; Ellis, E.; Runge-Morris, M.; Kocarek, T.A. Human pregnane X receptor activation and CYP3A4/CYP2B6 induction by 2,3-oxidosqualene:lanosterol cyclase inhibition (2009), Drug Metab. Dispos., 37, 900-908.
[Joffrion 2010] Joffrion, T.M.; Collins, M.S.; Sesterhenn, T.; Cushion, M.T. Functional characterization and localization of Pneumocystis carinii lanosterol synthase (2010), Eukaryot. Cell, 9, 107-115.
[Wu 2010] Wu, T.K.; Chang, C.H.; Wen, H.Y.; Liu, Y.T.; Li, W.H.; Wang, T.T.; Shie, W.S. Alteration of the substrates prefolded conformation and cyclization stereochemistry of oxidosqualene-lanosterol cyclase of Saccharomyces cerevisiae by substitution at phenylalanine 699 (2010), Org. Lett., 12, 500-503.
[Taramino 2010b] Taramino, S.; Teske, B.; Oliaro-Bosso, S.; Bard, M.; Balliano, G. Divergent interactions involving the oxidosqualene cyclase and the steroid-3-ketoreductase in the sterol biosynthetic pathway of mammals and yeasts (2010), Biochim. Biophys. Acta, 1801, 1232-1237.
[Kimura 2010] Kimura, M.; Kushiro, T.; Shibuya, M.; Ebizuka, Y.; Abe, I. Protostadienol synthase from Aspergillus fumigatus: functional conversion into lanosterol synthase (2010), Biochem. Biophys. Res. Commun., 391, 899-902.
[Shang 2010] Shang, C.H.; Shi, L.; Ren, A.; Qin, L.; Zhao, M.W. Molecular cloning, characterization, and differential expression of a lanosterol synthase gene from Ganoderma lucidum (2010), Biosci. Biotechnol. Biochem., 74, 974-978.
[Wu 2011] Wu, T.K.; Chang, Y.C.; Liu, Y.T.; Chang, C.H.; Wen, H.Y.; Li, W.H.; Shie, W.S. Mutation of isoleucine 705 of the oxidosqualene-lanosterol cyclase from Saccharomyces cerevisiae affects lanosterols C/D-ring cyclization and 17alpha/beta-exocyclic side chain stereochemistry (2011), Org. Biomol. Chem., 9, 1092-1097.
[Chang 2012] Chang, C.H.; Chen, Y.C.; Tseng, S.W.; Liu, Y.T.; Wen, H.Y.; Li, W.H.; Huang, C.Y.; Ko, C.Y.; Wang, T.T.; Wu, T.K. The cysteine 703 to isoleucine or histidine mutation of the oxidosqualene-lanosterol cyclase from Saccharomyces cerevisiae generates an iridal-type triterpenoid (2012), Biochimie, 94, 2376-2381.
[Hoshino 2012] Hoshino, T.; Chiba, A.; Abe, N. Lanosterol biosynthesis: the critical role of the methyl-29 group of 2,3-oxidosqualene for the correct folding of this substrate and for the construction of the five-membered D ring (2012), Chemistry, 18, 13108-13116.
[Tian 2012] Tian, B.X.; Eriksson, L.A. Catalytic mechanism and product specificity of oxidosqualene-lanosterol cyclase: a QM/MM study (2012), J. Phys. Chem. B, 116, 13857-13862.
[Chang 2013] Chang, C.H.; Wen, H.Y.; Shie, W.S.; Lu, C.T.; Li, M.E.; Liu, Y.T.; Li, W.H.; Wu, T.K. Protein engineering of oxidosqualene-lanosterol cyclase into triterpene monocyclase (2013), Org. Biomol. Chem., 11, 4214-4219.
[Liu 2012] Liu, Y.T.; Hu, T.C.; Chang, C.H.; Shie, W.S.; Wu, T.K. Protein engineering of Saccharomyces cerevisiae oxidosqualene-lanosterol cyclase into parkeol synthase (2012), Org. Lett., 14, 5222-5225.
[Zhang 2017] Zhang, D.H.; Li, N.; Yu, X.; Zhao, P.; Li, T.; Xu, J.W. Overexpression of the homologous lanosterol synthase gene in ganoderic acid biosynthesis in Ganoderma lingzhi (2017), Phytochemistry, 134, 46-53 .
[Kumar 2017] Kumar, A.; Fogelman, E.; Weissberg, M.; Tanami, Z.; Veilleux, R.E.; Ginzberg, I. Lanosterol synthase-like is involved with differential accumulation of steroidal glycoalkaloids in potato (2017), Planta, 246, 1189-1202 .
[Kang 2017] Kang, L.; Shen, X.; Yang, M.; Zhang, G.; Zhang, J.; Qin, B.; Yang, L.; Hu, N.; Guan, H. Distribution of lanosterol synthase and lanosterol in cornea, lens and retina tissue of rats (2017), Zhonghua Shiyan Yanke Zazhi, 35, 201-206 .